Pathway figure: Mpox manipulation and activation of proviral signaling via AKT, Wnt, and STAT3 signaling pathways
Paper: Exploration of drug repurposing for Mpox outbreaks targeting gene signatures and host-pathogen interactions. Saber Imani, et al. Sci Rep. 2024;14(NA). PMC11603026, F6
Automatic matches of the figure's words to Homo sapiens gene names (unchecked): STAT3, TRAF2, IRAK2, JUN, AR, GSK3B, BAX, TBK1, CDK4, BAD, FAS, IRF3, HIPK2, SOCS3, MT-CO2

Caption: Mpox manipulation and activation of proviral signaling via AKT, Wnt, and STAT3 signaling pathways. (A) Wnt signaling. Vaccinia virus protein A49 activates Wnt signaling by targeting the E3 ligase β-TrCP, inhibiting the β-catenin degradation complex. This leads to β-catenin accumulation and promotes TCF/LEF transcriptional activation. GSK3β inhibition by the Wnt pathway prevents β-catenin phosphorylation, allowing its cytoplasmic accumulation. Subsequently, β-catenin translocates into the nucleus to activate gene expression by binding TCF/LEF transcription factors. (B) AKT signaling. AKT phosphorylation and activation are facilitated by mammalian targets of rapamycin complex 2 (mTORC2) and phosphoinositide-dependent protein kinase 1 (PDK1 (C) STAT3 signaling. Mpox protein D3R (analogous to Vaccinia virus protein VGF) activates STAT3 function through regulated kinases like ERK, inducing non-canonical phosphorylation of STAT3 at S727 in a D3R(VGF)-dependent manner. Red arrows and boxes indicate proviral signaling pathways and proteins, while green arrows and boxes highlight antiviral signaling pathways, proteins, and potential therapeutic drugs targeting these pathways
